Invadopodium formation
Molecular mechanisms of invadopodium formation. Hideki Yamaguchi, et al. J Cell Biol. 2005 Jan 31;168(3):441-452. PMC2171731, F9

Model for invadopodium formation. (A) A model for invadopodium formation. Mature invadopodia are formed through three processes. (1) In the initiation phase, precursors of invadopodia are formed de novo at the cell periphery around lamellipodia. (2) These precursors are motile and move around on the ventral membrane until they stick to ECM. (3) In the maturation phase, anchored invadopodia protrude into ECM and degrade it. (B) Schematic diagram of the signaling pathway for invadopodium formation. EGF ligand binding to the EGF receptor activates and/or recruits Nck1 and Cdc42. Nck1 recruits WIP–N-WASP complex, and Cdc42 activates N-WASP probably through Toca-1 to initiate invadopodium formation. Cofilin mainly functions in the maturation process of invadopodium formation.

Automatic matches of the figure's words to Homo sapiens gene names (unchecked): EGF, CDC42, NCK1
